RHEA:19205: dCTP deaminase (dUMP-forming)

Enzyme classification: EC 3.5.4.30, dCTP deaminase (dUMP-forming)
Equation: dCTP + 2 H2O = dUMP + NH4(+) + diphosphate
Left side:
- dCTP [dCTP(4−)]: CHEBI:61481; formula C9H12N3O13P3, charge -4; SMILES Nc1ccn([C@H]2C[C@H](O)[C@@H](COP(=O)([O-])OP(=O)([O-])OP(=O)([O-])[O-])O2)c(=O)n1
- 2 x H2O [water]: CHEBI:15377; formula H2O, charge 0; SMILES O
Right side:
- dUMP [dUMP(2−)]: CHEBI:246422; formula C9H11N2O8P, charge -2; SMILES O=c1ccn([C@H]2C[C@H](O)[C@@H](COP(=O)([O-])[O-])O2)c(=O)[nH]1
- NH4(+) [ammonium]: CHEBI:28938; formula H4N, charge 1; SMILES [NH4+]
- diphosphate [diphosphate(3−)]: CHEBI:33019; formula HO7P2, charge -3; SMILES O=P([O-])([O-])OP(=O)([O-])O
Reaction SMILES (left to right): NC1=NC(=O)N([C@H]2C[C@H](O)[C@@H](COP(=O)([O-])OP(=O)([O-])OP(=O)([O-])[O-])O2)C=C1.[H]O[H].[H]O[H]>>O=C1C=CN([C@H]2C[C@H](O)[C@@H](COP(=O)([O-])[O-])O2)C(=O)N1.[H][N+]([H])([H])[H].O=P([O-])([O-])OP(=O)([O-])O
Status: approved, chemically balanced.
Gene Ontology function: GO:0033973 dCTP deaminase (dUMP-forming) activity
Cross-references: MetaCyc 3.5.4.30-RXN; KEGG R07307

Enzymes curated in Swiss-Prot (94 proteins, 94 organisms):
- Halalkalibacterium halodurans (strain ATCC BAA-125 / DSM 18197 / FERM 7344 / JCM 9153 / C-125) (Bacillus halodurans): dcd, dCTP deaminase, dUMP-forming (Q9KFV3; experimental; PMID:25746996)
- Methanocaldococcus jannaschii (strain ATCC 43067 / DSM 2661 / JAL-1 / JCM 10045 / NBRC 100440) (Methanococcus jannaschii): dcd, dCTP deaminase, dUMP-forming (Q57872; experimental; PMID:12538648, PMID:12670946)
- Mycobacterium tuberculosis (strain ATCC 25618 / H37Rv): dcd, dCTP deaminase, dUMP-forming (P9WP17; experimental; PMID:18164314)
- Acetivibrio thermocellus (strain ATCC 27405 / DSM 1237 / JCM 9322 / NBRC 103400 / NCIMB 10682 / NRRL B-4536 / VPI 7372) (Clostridium thermocellum): dcd, dCTP deaminase, dUMP-forming (A3DFH7; by sequence model)
- Acidothermus cellulolyticus (strain ATCC 43068 / DSM 8971 / 11B): dcd, dCTP deaminase, dUMP-forming (A0LWS4; by sequence model)
- Aquifex aeolicus (strain VF5): dcd, dCTP deaminase, dUMP-forming (O67539; by sequence model)
- Beutenbergia cavernae (strain ATCC BAA-8 / DSM 12333 / CCUG 43141 / JCM 11478 / NBRC 16432 / NCIMB 13614 / HKI 0122): dcd, dCTP deaminase, dUMP-forming (C5C4E1; by sequence model)
- Bifidobacterium adolescentis (strain ATCC 15703 / DSM 20083 / NCTC 11814 / E194a): dcd, dCTP deaminase, dUMP-forming (A1A3S8; by sequence model)
- Bifidobacterium animalis subsp. lactis (strain AD011): dcd, dCTP deaminase, dUMP-forming (B8DUY2; by sequence model)
- Bifidobacterium longum (strain DJO10A): dcd, dCTP deaminase, dUMP-forming (B3DP64; by sequence model)
- Bifidobacterium longum (strain NCC 2705): dcd, dCTP deaminase, dUMP-forming (Q8G478; by sequence model)
- Bifidobacterium longum subsp. infantis (strain ATCC 15697 / DSM 20088 / JCM 1222 / NCTC 11817 / S12): dcd, dCTP deaminase, dUMP-forming (B7GPC4; by sequence model)
- Clavibacter michiganensis subsp. michiganensis (strain NCPPB 382): dcd, dCTP deaminase, dUMP-forming (A5CV47; by sequence model)
- Clavibacter sepedonicus (Clavibacter michiganensis subsp. sepedonicus): dcd, dCTP deaminase, dUMP-forming (B0RD07; by sequence model)
- Clostridium acetobutylicum (strain ATCC 824 / DSM 792 / JCM 1419 / IAM 19013 / LMG 5710 / NBRC 13948 / NRRL B-527 / VKM B-1787 / 2291 / W): dcd, dCTP deaminase, dUMP-forming (Q97N13; by sequence model)
- Clostridium beijerinckii (strain ATCC 51743 / NCIMB 8052) (Clostridium acetobutylicum): dcd, dCTP deaminase, dUMP-forming (A6M273; by sequence model)
- Clostridium botulinum (strain Alaska E43 / Type E3): dcd, dCTP deaminase, dUMP-forming (B2UWE6; by sequence model)
- Clostridium botulinum (strain Eklund 17B / Type B): dcd, dCTP deaminase, dUMP-forming (B2TNM9; by sequence model)
- Coprothermobacter proteolyticus (strain ATCC 35245 / DSM 5265 / OCM 4 / BT): dcd, dCTP deaminase, dUMP-forming (B5Y8K7; by sequence model)
- Corynebacterium diphtheriae (strain ATCC 700971 / NCTC 13129 / Biotype gravis): dcd, dCTP deaminase, dUMP-forming (Q6NEW7; by sequence model)
- Corynebacterium efficiens (strain DSM 44549 / YS-314 / AJ 12310 / JCM 11189 / NBRC 100395): dcd, dCTP deaminase, dUMP-forming (Q8FM44; by sequence model)
- Corynebacterium glutamicum (strain ATCC 13032 / DSM 20300 / JCM 1318 / BCRC 11384 / CCUG 27702 / LMG 3730 / NBRC 12168 / NCIMB 10025 / NRRL B-2784 / 534): dcd, dCTP deaminase, dUMP-forming (Q8NLT9; by sequence model)
- Corynebacterium glutamicum (strain R): dcd, dCTP deaminase, dUMP-forming (A4QHN8; by sequence model)
- Corynebacterium jeikeium (strain K411): dcd, dCTP deaminase, dUMP-forming (Q4JXY1; by sequence model)
- Corynebacterium kroppenstedtii (strain DSM 44385 / JCM 11950 / CIP 105744 / CCUG 35717): dcd, dCTP deaminase, dUMP-forming (C4LGU9; by sequence model)
- Cytophaga hutchinsonii (strain ATCC 33406 / DSM 1761 / CIP 103989 / NBRC 15051 / NCIMB 9469 / D465): dcd, dCTP deaminase, dUMP-forming (Q11TJ6; by sequence model)
- Dictyoglomus thermophilum (strain ATCC 35947 / DSM 3960 / H-6-12): dcd, dCTP deaminase, dUMP-forming (B5YB40; by sequence model)
- Dictyoglomus turgidum (strain DSM 6724 / Z-1310): dcd, dCTP deaminase, dUMP-forming (B8DYK8; by sequence model)
- Halobacterium salinarum (strain ATCC 29341 / DSM 671 / R1): dcd, dCTP deaminase, dUMP-forming (B0R2Y7; by sequence model)
- Halobacterium salinarum (strain ATCC 700922 / JCM 11081 / NRC-1) (Halobacterium halobium): dcd, dCTP deaminase, dUMP-forming (Q9HSG3; by sequence model)
- Halothermothrix orenii (strain H 168 / OCM 544 / DSM 9562): dcd, dCTP deaminase, dUMP-forming (B8D0W3; by sequence model)
- Hathewaya histolytica (Clostridium histolyticum): dcd, dCTP deaminase, dUMP-forming (Q9ZNJ8; by sequence model)
- Hydrogenobaculum sp. (strain Y04AAS1): dcd, dCTP deaminase, dUMP-forming (B4U7Y7; by sequence model)
- Kocuria rhizophila (strain ATCC 9341 / DSM 348 / NBRC 103217 / DC2201): dcd, dCTP deaminase, dUMP-forming (B2GGA3; by sequence model)
- Leifsonia xyli subsp. xyli (strain CTCB07): dcd, dCTP deaminase, dUMP-forming (Q6AC71; by sequence model)
- Leptospira biflexa serovar Patoc (strain Patoc 1 / ATCC 23582 / Paris): dcd, dCTP deaminase, dUMP-forming (B0SQR4; by sequence model)
- Leptospira biflexa serovar Patoc (strain Patoc 1 / Ames): dcd, dCTP deaminase, dUMP-forming (B0SH49; by sequence model)
- Leptospira borgpetersenii serovar Hardjo-bovis (strain JB197): dcd, dCTP deaminase, dUMP-forming (Q04WA6; by sequence model)
- Leptospira borgpetersenii serovar Hardjo-bovis (strain L550): dcd, dCTP deaminase, dUMP-forming (Q04X69; by sequence model)
- Leptospira interrogans serogroup Icterohaemorrhagiae serovar Lai (strain 56601): dcd, dCTP deaminase, dUMP-forming (Q8F9W5; by sequence model)
- Leptospira interrogans serogroup Icterohaemorrhagiae serovar copenhageni (strain Fiocruz L1-130): dcd, dCTP deaminase, dUMP-forming (Q72W72; by sequence model)
- Methanobrevibacter smithii (strain ATCC 35061 / DSM 861 / OCM 144 / PS): dcd, dCTP deaminase, dUMP-forming (A5UK79; by sequence model)
- Methanococcus aeolicus (strain ATCC BAA-1280 / DSM 17508 / OCM 812 / Nankai-3): dcd, dCTP deaminase, dUMP-forming (A6UWW5; by sequence model)
- Methanococcus maripaludis (strain C5 / ATCC BAA-1333): dcd, dCTP deaminase, dUMP-forming (A4FW98; by sequence model)
- Methanococcus maripaludis (strain C6 / ATCC BAA-1332): dcd, dCTP deaminase, dUMP-forming (A9A9N7; by sequence model)
- Methanococcus maripaludis (strain C7 / ATCC BAA-1331): dcd, dCTP deaminase, dUMP-forming (A6VH12; by sequence model)
- Methanococcus maripaludis (strain DSM 14266 / JCM 13030 / NBRC 101832 / S2 / LL): dcd, dCTP deaminase, dUMP-forming (Q6LXC6; by sequence model)
- Methanococcus vannielii (strain ATCC 35089 / DSM 1224 / JCM 13029 / OCM 148 / SB): dcd, dCTP deaminase, dUMP-forming (A6UQ71; by sequence model)
- Methanocorpusculum labreanum (strain ATCC 43576 / DSM 4855 / Z): dcd, dCTP deaminase, dUMP-forming (A2SQW1; by sequence model)
- Methanoculleus marisnigri (strain ATCC 35101 / DSM 1498 / JR1): dcd, dCTP deaminase, dUMP-forming (A3CTK0; by sequence model)
- Methanopyrus kandleri (strain AV19 / DSM 6324 / JCM 9639 / NBRC 100938): dcd, dCTP deaminase, dUMP-forming (Q8TYK5; by sequence model)
- Methanoregula boonei (strain DSM 21154 / JCM 14090 / 6A8): dcd, dCTP deaminase, dUMP-forming (A7I6N9; by sequence model)
- Methanosphaera stadtmanae (strain ATCC 43021 / DSM 3091 / JCM 11832 / MCB-3): dcd, dCTP deaminase, dUMP-forming (Q2NFH1; by sequence model)
- Methanosphaerula palustris (strain ATCC BAA-1556 / DSM 19958 / E1-9c): dcd, dCTP deaminase, dUMP-forming (B8GHN1; by sequence model)
- Methanospirillum hungatei JF-1 (strain ATCC 27890 / DSM 864 / NBRC 100397 / JF-1): dcd, dCTP deaminase, dUMP-forming (Q2FQM7; by sequence model)
- Methanothermobacter thermautotrophicus (strain ATCC 29096 / DSM 1053 / JCM 10044 / NBRC 100330 / Delta H) (Methanobacterium thermoautotrophicum): dcd, dCTP deaminase, dUMP-forming (O27875; by sequence model)
- Micrococcus luteus (strain ATCC 4698 / DSM 20030 / JCM 1464 / CCM 169 / CCUG 5858 / IAM 1056 / NBRC 3333 / NCIMB 9278 / NCTC 2665 / VKM Ac-2230) (Micrococcus lysodeikticus): dcd, dCTP deaminase, dUMP-forming (C5C6P4; by sequence model)
- Mycobacterium avium (strain 104): dcd, dCTP deaminase, dUMP-forming (A0QM15; by sequence model)
- Mycobacterium bovis (strain ATCC BAA-935 / AF2122/97): dcd, dCTP deaminase, dUMP-forming (Q7U297; by sequence model)
- Mycobacterium bovis (strain BCG / Pasteur 1173P2): dcd, dCTP deaminase, dUMP-forming (A1KFE4; by sequence model)
- Mycobacterium bovis (strain BCG / Tokyo 172 / ATCC 35737 / TMC 1019): dcd, dCTP deaminase, dUMP-forming (C1AJZ9; by sequence model)
- Mycobacterium leprae (strain Br4923): dcd, dCTP deaminase, dUMP-forming (B8ZTC3; by sequence model)
- Mycobacterium leprae (strain TN): dcd, dCTP deaminase, dUMP-forming (Q9CB17; by sequence model)
- Mycobacterium marinum (strain ATCC BAA-535 / M): dcd, dCTP deaminase, dUMP-forming (B2HP20; by sequence model)
- Mycobacterium sp. (strain JLS): dcd, dCTP deaminase, dUMP-forming (A3PTK2; by sequence model)
- Mycobacterium sp. (strain KMS): dcd, dCTP deaminase, dUMP-forming (A1U9Z8; by sequence model)
- Mycobacterium sp. (strain MCS): dcd, dCTP deaminase, dUMP-forming (Q1BEY3; by sequence model)
- Mycobacterium tuberculosis (strain ATCC 25177 / H37Ra): dcd, dCTP deaminase, dUMP-forming (A5TZ48; by sequence model)
- Mycobacterium tuberculosis (strain CDC 1551 / Oshkosh): dcd, dCTP deaminase, dUMP-forming (P9WP16; by sequence model)
- Mycobacterium ulcerans (strain Agy99): dcd, dCTP deaminase, dUMP-forming (A0PLM7; by sequence model)
- Mycolicibacterium gilvum (strain PYR-GCK) (Mycobacterium gilvum (strain PYR-GCK)): dcd, dCTP deaminase, dUMP-forming (A4T0X9; by sequence model)
- Mycolicibacterium paratuberculosis (strain ATCC BAA-968 / K-10) (Mycobacterium paratuberculosis): dcd, dCTP deaminase, dUMP-forming (Q73T98; by sequence model)
- Mycolicibacterium smegmatis (strain ATCC 700084 / mc(2)155) (Mycobacterium smegmatis): dcd, dCTP deaminase, dUMP-forming (A0QQ98; by sequence model)
- Mycolicibacterium vanbaalenii (strain DSM 7251 / JCM 13017 / BCRC 16820 / KCTC 9966 / NRRL B-24157 / PYR-1) (Mycobacterium vanbaalenii): dcd, dCTP deaminase, dUMP-forming (A1T2M8; by sequence model)
- Nanoarchaeum equitans (strain Kin4-M): dcd, dCTP deaminase, dUMP-forming (Q74MA7; by sequence model)
- Nocardia farcinica (strain IFM 10152): dcd, dCTP deaminase, dUMP-forming (Q5YNG0; by sequence model)
- Nocardioides sp. (strain ATCC BAA-499 / JS614): dcd, dCTP deaminase, dUMP-forming (A1SQ24; by sequence model)
- Paenarthrobacter aurescens (strain TC1): dcd, dCTP deaminase, dUMP-forming (A1RAW1; by sequence model)
- Parafrankia sp. (strain EAN1pec): dcd, dCTP deaminase, dUMP-forming (A8LDU1; by sequence model)
- Persephonella marina (strain DSM 14350 / EX-H1): dcd, dCTP deaminase, dUMP-forming (C0QRW3; by sequence model)
- Pseudarthrobacter chlorophenolicus (strain ATCC 700700 / DSM 12829 / CIP 107037 / JCM 12360 / KCTC 9906 / NCIMB 13794 / A6) (Arthrobacter chlorophenolicus): dcd, dCTP deaminase, dUMP-forming (B8H717; by sequence model)
- Renibacterium salmoninarum (strain ATCC 33209 / DSM 20767 / JCM 11484 / NBRC 15589 / NCIMB 2235): dcd, dCTP deaminase, dUMP-forming (A9WT08; by sequence model)
- Rhodococcus erythropolis (strain PR4 / NBRC 100887): dcd, dCTP deaminase, dUMP-forming (C0ZSY9; by sequence model)
- Rhodococcus jostii (strain RHA1): dcd, dCTP deaminase, dUMP-forming (Q0S5R4; by sequence model)
- Rhodococcus opacus (strain B4): dcd, dCTP deaminase, dUMP-forming (C1AWB6; by sequence model)
- Salinispora arenicola (strain CNS-205): dcd, dCTP deaminase, dUMP-forming (A8LWH4; by sequence model)
- Salinispora tropica (strain ATCC BAA-916 / DSM 44818 / JCM 13857 / NBRC 105044 / CNB-440): dcd, dCTP deaminase, dUMP-forming (A4X0Z1; by sequence model)
- Streptomyces avermitilis (strain ATCC 31267 / DSM 46492 / JCM 5070 / NBRC 14893 / NCIMB 12804 / NRRL 8165 / MA-4680): dcd, dCTP deaminase, dUMP-forming (Q82EZ9; by sequence model)
- Streptomyces coelicolor (strain ATCC BAA-471 / A3(2) / M145): dcd, dCTP deaminase, dUMP-forming (Q9X8W0; by sequence model)
- Streptomyces griseus subsp. griseus (strain JCM 4626 / CBS 651.72 / NBRC 13350 / KCC S-0626 / ISP 5235): dcd, dCTP deaminase, dUMP-forming (B1VMF9; by sequence model)
- Sulfurihydrogenibium sp. (strain YO3AOP1): dcd, dCTP deaminase, dUMP-forming (B2V937; by sequence model)
- Thermobifida fusca (strain YX): dcd, dCTP deaminase, dUMP-forming (Q47KQ7; by sequence model)
- Tropheryma whipplei (strain TW08/27) (Whipple's bacillus): dcd, dCTP deaminase, dUMP-forming (Q83H71; by sequence model)
- Tropheryma whipplei (strain Twist) (Whipple's bacillus): dcd, dCTP deaminase, dUMP-forming (Q820X8; by sequence model)

Literature: PMID:12909016, PMID:12756253, PMID:12538648
